Pathway: menaquinone biosynthesis
Organism: Yersinia enterocolitica serotype O:8 / biotype 1B (strain NCTC 13174 / 8081)

Class: Quinol/quinone metabolism

Member: o-succinylbenzoate synthase, gene menC (YE1378), UniProt A1JKU9, EC 4.2.1.113
  (1R,6R)-6-hydroxy-2-succinyl-cyclohexa-2,4-diene-1-carboxylate = 2-succinylbenzoate + H2O [RHEA:10196]
  Cofactors: a divalent metal cation
  Evidence for the pathway: by sequence model
Member: 2-succinyl-5-enolpyruvyl-6-hydroxy-3-cyclohexene-1-carboxylate synthase, gene menD (YE1375), UniProt A1JKT8, EC 2.2.1.9
  isochorismate + 2-oxoglutarate + H(+) = 5-enolpyruvoyl-6-hydroxy-2-succinyl-cyclohex-3-ene-1-carboxylate + CO2 [RHEA:25593]
  Cofactors: Mg(2+), Mn(2+), thiamine diphosphate
  Evidence for the pathway: by sequence model
Member: 2-succinyl-6-hydroxy-2,4-cyclohexadiene-1-carboxylate synthase, gene menH (YE1376), UniProt A1JKU0, EC 4.2.99.20
  5-enolpyruvoyl-6-hydroxy-2-succinyl-cyclohex-3-ene-1-carboxylate = (1R,6R)-6-hydroxy-2-succinyl-cyclohexa-2,4-diene-1-carboxylate + pyruvate [RHEA:25597]
  Function: Catalyzes a proton abstraction reaction that results in 2,5-elimination of pyruvate from 2-succinyl-5-enolpyruvyl-6-hydroxy-3-cyclohexene-1-carboxylate (SEPHCHC) and the formation of 2-succinyl-6-hydroxy-2,4-cyclohexadiene-1-carboxylate (SHCHC).
  Evidence for the pathway: by sequence model

Sub-pathway: menaquinol from 1,4-dihydroxy-2-naphthoate
Step 2 of 2: Ubiquinone/menaquinone biosynthesis C-methyltransferase UbiE, gene ubiE (YE0256), UniProt A1JIF2, EC 2.1.1.163, 2.1.1.201
  a 2-demethylmenaquinol + S-adenosyl-L-methionine = a menaquinol + S-adenosyl-L-homocysteine + H(+) [RHEA:42640]
  a 2-methoxy-6-(all-trans-polyprenyl)benzene-1,4-diol + S-adenosyl-L-methionine = a 5-methoxy-2-methyl-3-(all-trans-polyprenyl)benzene-1,4-diol + S-adenosyl-L-homocysteine + H(+) [RHEA:28286]
  Function: Methyltransferase required for the conversion of demethylmenaquinol (DMKH2) to menaquinol (MKH2) and the conversion of 2-polyprenyl-6-methoxy-1,4-benzoquinol (DDMQH2) to 2-polyprenyl-3-methyl-6-methoxy-1,4-benzoquinol (DMQH2).
  Evidence for the pathway: by sequence model
